Pyrimidine Biosynthesis in an organism that the file does not name
Subsystem of OptFlux repository model iSR432, a genome-scale metabolic model of an organism that the file does not name. It holds 1 reaction.

1. uridinekinase(ATP:Uridine), EC 2.7.1.48
   ATP C10H12N5O13P3 + Uridine -> ADP C10H12N5O10P2 + H+ + UMP C9H11N2O9P  (cytosol)